MNXR170663: reaction in the MetaNetX namespace

Reaction: a 3-O-[beta-D-galactosyl-(1->3)-N-acetyl-alpha-D-galactosaminyl]-L-seryl-[protein] (MNXM1090779) + CMP-N-acetyl-beta-neuraminate (MNXM1103953) = 3-O-[N-acetyl-alpha-neuraminyl-(2->3)-beta-D-galactosyl-(1->3)-N-acetyl-alpha-D-galactosaminyl]-L-seryl-[protein] (MNXM1090884) + CMP (MNXM1103302)
Not balanced or not checked.

The same reaction in each source database:
- Rhea 56204: a 3-O-[beta-D-galactosyl-(1->3)-N-acetyl-alpha-D-galactosaminyl]-L-seryl-[protein] + CMP-N-acetyl-beta-neuraminate = a 3-O-[N-acetyl-alpha-neuraminyl-(2->3)-beta-D-galactosyl-(1->3)-N-acetyl-alpha-D-galactosaminyl]-L-seryl-[protein] + CMP + H(+)
